DNA Methylation: An Alternative Pathway to Cancer
DNA Methylation: An Alternative Pathway to Cancer. Shahjehan A. Wajed, et al. Ann Surg. 2001 Jul;234(1):10-20. PMC1421942

Figure 3. Transcriptional repression resulting from alteration of chromatin structure. Methylated DNA binds to a protein complex consisting of a methyl binding protein (MBP), which has a methyl-binding domain and a transcriptional repression domain, a corepressor molecule (CR), and a histone deacetylase (HDAC). After binding of this complex to the methylated DNA, the histones around which the DNA is wrapped become deacetylated, resulting in a compression and compaction of the chromatin structure. This makes the DNA inaccessible, and thus functional transcription is no longer possible.

Possible Homo sapiens genes, matched automatically to the figure's text: SIRT4, HDAC2, SIRT7, HDAC4, HDAC9, SIRT5, SIRT6, MBP, HDAC1, HDAC11, HDAC10, HDAC7, HDAC3, HDAC6, SIRT3, SIRT1, SIRT2, HDAC8, HDAC5
